MNXR170640: reaction in the MetaNetX namespace

Reaction: [protein]-C-terminal Gly-Gly + ATP = [protein]-C-terminal Gly-Gly-AMP + diphosphate
Not balanced or not checked.
Compounds:
- [protein]-C-terminal Gly-Gly (MNXM1090874; rheaG:14379)
- ATP (MNXM3; chebi:30616), C10H12N5O13P3, charge -4, SMILES NC1=NC=NC2=C1N=CN2[C@@H]1O[C@H](COP(=O)([O-])OP(=O)([O-])OP(=O)([O-])[O-])[C@@H](O)[C@H]1O
- [protein]-C-terminal Gly-Gly-AMP (MNXM1090876; rheaG:14382)
- diphosphate (MNXM11; chebi:33019), HO7P2, charge -3, SMILES [H]OP(=O)([O-])OP(=O)([O-])[O-]

The same reaction in each source database:
- Rhea 56096: [protein]-C-terminal Gly-Gly + ATP + H(+) = [protein]-C-terminal Gly-Gly-AMP + diphosphate
